RHEA:44248: 1-(9Z-octadecenoyl)-2-hexadecanoyl-sn-glycero-3-phosphoethanolamine + 1,2-di-(9Z-octadecenoyl)-sn-glycerol = 1,2-di-(9Z)-octadecenoyl-3-hexadecanoyl-sn-glycerol + 1-(9Z-octadecenoyl)-sn-glycero-3-phosphoethanolamine

Left side:
- 1-(9Z-octadecenoyl)-2-hexadecanoyl-sn-glycero-3-phosphoethanolamine [1-oleoyl-2-palmitoyl-sn-glycero-3-phosphoethanolamine zwitterion]: CHEBI:78813; formula C39H76NO8P, charge 0; SMILES CCCCCCCC/C=C\CCCCCCCC(=O)OC[C@H](COP(=O)([O-])OCC[NH3+])OC(=O)CCCCCCCCCCCCCCC
- 1,2-di-(9Z-octadecenoyl)-sn-glycerol [1,2-dioleoyl-sn-glycerol]: CHEBI:52333; formula C39H72O5, charge 0; SMILES CCCCCCCC/C=C\CCCCCCCC(=O)OC[C@H](CO)OC(=O)CCCCCCC/C=C\CCCCCCCC
Right side:
- 1,2-di-(9Z)-octadecenoyl-3-hexadecanoyl-sn-glycerol [1,2-dioleoyl-3-palmitoyl-sn-glycerol]: CHEBI:75583; formula C55H102O6, charge 0; SMILES CCCCCCCC/C=C\CCCCCCCC(=O)OC[C@H](COC(=O)CCCCCCCCCCCCCCC)OC(=O)CCCCCCC/C=C\CCCCCCCC
- 1-(9Z-octadecenoyl)-sn-glycero-3-phosphoethanolamine [1-oleoyl-sn-glycero-3-phosphoethanolamine zwitterion]: CHEBI:74971; formula C23H46NO7P, charge 0; SMILES CCCCCCCC/C=C\CCCCCCCC(=O)OC[C@@H](O)COP(=O)([O-])OCC[NH3+]
Reaction SMILES (left to right): CCCCCCCC/C=C\CCCCCCCC(=O)OC[C@H](COP(=O)([O-])OCC[NH3+])OC(=O)CCCCCCCCCCCCCCC.CCCCCCCC/C=C\CCCCCCCC(=O)OC[C@H](CO)OC(=O)CCCCCCC/C=C\CCCCCCCC>>CCCCCCCC/C=C\CCCCCCCC(=O)OC[C@H](COC(=O)CCCCCCCCCCCCCCC)OC(=O)CCCCCCC/C=C\CCCCCCCC.CCCCCCCC/C=C\CCCCCCCC(=O)OC[C@@H](O)COP(=O)([O-])OCC[NH3+]
Status: approved, chemically balanced.

Enzymes curated in Swiss-Prot (1 proteins, 1 organisms):
- Saccharomyces cerevisiae (strain ATCC 204508 / S288c) (Baker's yeast): LRO1, Phospholipid:diacylglycerol acyltransferase (P40345; physiological direction left-to-right; experimental; PMID:18037386)

Literature: PMID:18037386
